Organism: Homo sapiens

Regulation collected from pathway and interaction resources:
FGFR3 (Fibroblast growth factor receptor 3) acts on [this gene product] [HPRD, PhosphoPoint, SPIKE; PMID 16169070]
AR (Androgen receptor) regulates transcription of [this gene product] [HTRIdb; PMID 20610535]
FOXP3 (Forkhead box protein P3) regulates transcription of [this gene product] [HTRIdb; PMID 20554955]
Binding partners, no direction known: KCNH2 [HPRD, SPIKE; PMID 16169070]

Intercellular roles and location: intracellular

Target: NDUFS6
Identifier: O75380
Protein name: NADH dehydrogenase [ubiquinone] iron-sulfur protein 6, mitochondrial